MNXR130334: reaction in the MetaNetX namespace

Reaction: acetyl-CoA (MNXM1104266) + neomycin B (MNXM95425) = N6'-Acetylneomycin B (MNXM168645) + CoA (MNXM727276)
Not balanced or not checked.
Compounds:
- acetyl-CoA (MNXM1104266; chebi:57288), C23H34N7O17P3S, charge -4, SMILES CC(=O)SCCNC(=O)CCNC(=O)[C@H](O)C(C)(C)COP(=O)([O-])OP(=O)([O-])OC[C@H]1O[C@@H](N2C=NC3=C2N=CN=C3N)[C@H](O)[C@@H]1OP(=O)([O-])[O-]
- neomycin B (MNXM95425; chebi:87835), C23H52N6O13, charge 6, SMILES [NH3+]C[C@@H]1O[C@H](O[C@H]2[C@@H](O)[C@H](O[C@@H]3[C@@H](O)[C@H]([NH3+])C[C@H]([NH3+])[C@H]3O[C@H]3O[C@H](C[NH3+])[C@@H](O)[C@H](O)[C@H]3[NH3+])O[C@@H]2CO)[C@H]([NH3+])[C@@H](O)[C@@H]1O
- N6'-Acetylneomycin B (MNXM168645; sabiorkM:26294)
- CoA (MNXM727276; chebi:57287), C21H32N7O16P3S, charge -4, SMILES CC(C)(COP(=O)([O-])OP(=O)([O-])OC[C@H]1O[C@@H](N2C=NC3=C2N=CN=C3N)[C@H](O)[C@@H]1OP(=O)([O-])[O-])[C@@H](O)C(=O)NCCC(=O)NCCS
EC numbers: 2.3.1

The same reaction in each source database:
- SABIO-RK 11235: Acetyl-CoA + Neomycin B = Coenzyme A + N6'-Acetylneomycin B
